Automatic matches of the figure's words to Homo sapiens gene names (unchecked): EGFR, TRAF2, TRAF6, TRAF5, TRAF1, RELA

Caption: Extracellular signals such as EGF, TNF, IL-1, and other growth factors (1) bind to their respective receptors (2), and induce phosphorylation cascades through signaling pathways, such as PI3K-Akt-mTOR, MAPK, and IKK (3). Upon activation of these intermediary kinases, IκB becomes phosphorylated and ubiquitinated (4), leading to degradation via the 26S proteasome (5). NF-κB subunits then translocate to the nucleus (6) where they regulate transcription of many genes (7) and subsequent translation of proteins that promote HNSCC (8). Several HNSCC chemoprevention agents are able to inhibit this process at a number of different steps, as depicted. Abbreviations: EGFR= epidermal growth factor receptor, GFRs= growth factor receptors, TNFR=tumor necrosis factor receptor, TLR= toll like receptor, IKK= IκB kinase, IκB= inhibitor of κB, PI3K= phosphatidylinositol 3-kinase, mTOR= mammalian target of rapamycin, TRAF= TNFR associated factor, GTE= green tea extract, TKI= tyrosine kinase inhibitor, COX= cyclooxygenase, PPARγ= peroxisome proliferator-activated receptor gamma.
Paper: Chemoprevention of Head and Neck Squamous Cell Carcinoma through Inhibition of NF-κB Signaling. Robert Vander Broek, et al. Oral Oncol. ;50(10):930-941. PMC4002662, F2
Pathway figure: Chemoprevention of Head and Neck Squamous Cell Carcinoma through Inhibition of NFKB Signaling
